PTCHD1
Type: protein
Organism: Homo sapiens
Identifier: Q96NR3
Protein name: Patched domain-containing protein 1

Targets:
1. PTCHD1 up-regulates the quantity of DLG4 by binding. PMID 29118110
2. PTCHD1 up-regulates the quantity of VPS35 by binding. PMID 29118110